Reaction: Diacylglycerol(plasmodium,C18:0,C18:0) (MNXM1092769) + ATP (MNXM3) = Phosphatidic acid(plasmodium,C18:0,C18:0) (MNXM1093600) + ADP (MNXM40333)
Not balanced or not checked.
Compounds:
- Diacylglycerol(plasmodium,C18:0,C18:0) (MNXM1092769; biggM:dag_pf_18_0_18_0)
- ATP (MNXM3; chebi:30616), C10H12N5O13P3, charge -4, SMILES NC1=NC=NC2=C1N=CN2[C@@H]1O[C@H](COP(=O)([O-])OP(=O)([O-])OP(=O)([O-])[O-])[C@@H](O)[C@H]1O
- Phosphatidic acid(plasmodium,C18:0,C18:0) (MNXM1093600; biggM:pa_pf_18_0_18_0)
- ADP (MNXM40333; chebi:456216), C10H12N5O10P2, charge -3, SMILES NC1=NC=NC2=C1N=CN2[C@@H]1O[C@H](COP(=O)([O-])OP(=O)([O-])[O-])[C@@H](O)[C@H]1O

The same reaction in each source database:
- BiGG: ADP C10H12N5O10P2 + H+ + Phosphatidic acid(plasmodium,C18:0,C18:0) = ATP C10H12N5O13P3 + Diacylglycerol(plasmodium,C18:0,C18:0)

Names: Diacylglycerol Kinase(C18:0,C18:0)

Source identifiers: BiGG DAGK_18_0_18_0
MetaNetX MNXR155573
